EC 2.3.1.276: galactosamine-1-phosphate N-acetyltransferase (BRENDA)
Synonyms: Gal-1-P AcTase, galactosamine-1-phosphate acetyltransferase, GalN-1-P AcTase, ST0452
MetaCyc pathways: UDP-N-acetyl-D-galactosamine biosynthesis III

Protein in Sulfurisphaera tokodaii: STK_04520 (Q975F9) [Zhang 2010, Zhang 2015, Kawarabayasi 2013, Honda 2018, Dadashipour 2018]
Natural substrates and products in Sulfurisphaera tokodaii: acetyl-CoA + alpha-D-galactosamine 1-phosphate -> CoA + N-acetyl-alpha-D-galactosamine 1-phosphate [Zhang 2015]; acetyl-CoA + alpha-D-galactosamine 1-phosphate -> CoA + N-acetyl-alpha-D-galactosamine 1-phosphate (the enzyme is involved in biosyntheis of UDP-N-acetylgalactosamine) [Dadashipour 2018]
Substrates and products in Sulfurisphaera tokodaii: acetyl-CoA + alpha-D-galactosamine 1-phosphate -> CoA + N-acetyl-alpha-D-galactosamine 1-phosphate (no activity with alpha-D-glucosamine 6-phosphate) [Zhang 2010]; acetyl-CoA + alpha-D-galactosamine 1-phosphate -> CoA + N-acetyl-alpha-D-galactosamine 1-phosphate [Kawarabayasi 2013, Dadashipour 2018]
Metals and ions in Sulfurisphaera tokodaii: Ca2+ (2 mM, enhances galactosamine-1-phosphate N-acetyltransferase activity 2.1fold) [Zhang 2010]; Co2+ (2 mM, enhances galactosamine-1-phosphate N-acetyltransferase activity 1.2fold) [Zhang 2010]; Mg2+ (2 mM, enhances galactosamine-1-phosphate N-acetyltransferase activity 1.4fold) [Zhang 2010]
Inhibitors (-) in Sulfurisphaera tokodaii: Mn2+ (2 mM, 80% inhibition) [Zhang 2010]; Zn2+ (2 mM, 75% inhibition) [Zhang 2010]
KM in Sulfurisphaera tokodaii: 0.63 mM for acetyl-CoA (pH 7.5, 80°C) [Zhang 2010]; 1.71 mM for alpha-D-galactosamine 1-phosphate (pH 7.5, 80°C) [Zhang 2010]; 0.52 mM for acetyl-CoA (pH 7.5, 80°C, mutant enzyme DC005 with a deletion of the C-terminal 5 residues of the ST0452 protein) [Zhang 2015]; 0.63 mM for acetyl-CoA (pH 7.5, 80°C, wild-type enzyme) [Zhang 2015]; 0.66 mM for alpha-D-galactosamine 1-phosphate (pH 7.5, 80°C, mutant enzyme DC011 with a deletion of the C-terminal 11 residues of the ST0452 protein) [Zhang 2015]; 0.84 mM for alpha-D-galactosamine 1-phosphate (pH 7.5, 80°C, mutant enzyme DC005 with a deletion of the C-terminal 5 residues of the ST0452 protein) [Zhang 2015]; 1.55 mM for acetyl-CoA (pH 7.5, 80°C, mutant enzyme DC011 with a deletion of the C-terminal 11 residues of the ST0452 protein) [Zhang 2015]; 1.71 mM for alpha-D-galactosamine 1-phosphate (pH 7.5, 80°C, wild-type enzyme) [Zhang 2015]
kcat in Sulfurisphaera tokodaii: 69.7 s-1 for alpha-D-galactosamine 1-phosphate (pH 7.5, 80°C) [Zhang 2010]; 12.6 s-1 for alpha-D-galactosamine 1-phosphate (pH 7.5, 80°C, mutant enzyme DC011 with a deletion of the C-terminal 11 residues of the ST0452 protein) [Zhang 2015]; 17.9 s-1 for alpha-D-galactosamine 1-phosphate (pH 7.5, 80°C, mutant enzyme DC005 with a deletion of the C-terminal 5 residues of the ST0452 protein) [Zhang 2015]; 69.7 s-1 for alpha-D-galactosamine 1-phosphate (pH 7.5, 80°C, wild-type enzyme) [Zhang 2015]
kcat/KM in Sulfurisphaera tokodaii: 40.8 mM-1 s-1 for alpha-D-galactosamine 1-phosphate (pH 7.5, 80°C) [Zhang 2010]; 19.6 mM-1 s-1 for alpha-D-galactosamine 1-phosphate (pH 7.5, 80°C, mutant enzyme DC011 with a deletion of the C-terminal 11 residues of the ST0452 protein) [Zhang 2015]; 21.5 mM-1 s-1 for alpha-D-galactosamine 1-phosphate (pH 7.5, 80°C, mutant enzyme DC005 with a deletion of the C-terminal 5 residues of the ST0452 protein) [Zhang 2015]; 40.8 mM-1 s-1 for alpha-D-galactosamine 1-phosphate (pH 7.5, 80°C, wild-type enzyme) [Zhang 2015]
Specific activity in Sulfurisphaera tokodaii: 38.4 µmol/min/mg (pH 7.5, 80°C, substrates: acetyl-CoA + alpha-D-galactosamine 1-phosphate) [Zhang 2010]; 1.23 µmol/min/mg (pH 7.5, 80°C, mutant enzyme N331A) [Zhang 2015]; 1.31 µmol/min/mg (pH 7.5, 80°C, mutant enzyme Y311A) [Zhang 2015]; 3 µmol/min/mg (pH 7.5, 80°C, mutant enzyme H308A) [Zhang 2015]; 25.3 µmol/min/mg (pH 7.5, 80°C, mutant enzyme K340A) [Zhang 2015]; 33 µmol/min/mg (pH 7.5, 80°C, mutant enzyme K337A) [Zhang 2015]; 40 µmol/min/mg (pH 7.5, 80°C, wild-type enzyme enzyme) [Zhang 2015]
Function in Sulfurisphaera tokodaii: physiological function (because the multifunctional ST0452 protein is capable of catalyzing the last two reactions (Ec 2.3.1.157 and EC 2.7.7.23 (UDP-N-acetylglucosamine diphosphorylase)) of the bacteria-type four-step biosynthesis pathway of UDP-alpha-D-glucosamine from fructose 6-phosphate, the ST0452 protein plays an important role for the bacteria-type UDP-alpha-D-glucosamine biosynthesis pathway in this archaeon) [Zhang 2010]; metabolism (the enzyme is involved in biosyntheis of UDP-N-acetylgalactosamine) [Dadashipour 2018]
Variants in Sulfurisphaera tokodaii: H308A (specific activity is 7.7% compared to the wild-type enzyme) [Zhang 2015]; K340A (specific activity is 63.3% compared to the wild-type enzyme) [Zhang 2015]; K377A (specific activity is 82.6% compared to the wild-type enzyme) [Zhang 2015]; C-terminal deletion mutants DC005 and DC011 (deletion of the C-terminal 5 or 11 residues of the ST0452 protein) shows 20% and 38% less galactosamine-1-phosphate acetyltransferase activity than the wild-type ST0452 protein. The mutant enzyme DC011 (deletion of the C-terminal 11 residues of the ST0452 protein) shows little thermal stability at 80°C. The C-terminal domain of the ST0452 protein, with its LbetaH structure, appears to be essential for the formation of its trimeric form and, in turn, the high stability of the entire ST0452 protein. The deletion mutant enzymes DC021, DC031, DC041, DC071 and DC121, are produced in an insoluble form or aggregated immediately after purification. Mutant enzymes DC051 and DC171 can be expressed in a soluble form. Mutant enzyme DC051 becomes completely insoluble after 5 min treatment at 60°C, while mutant enzyme DC171 is insoluble after 5 min treatment at 70 °C [Zhang 2015]; N331A (specific activity is 3.1% compared to the wild-type enzyme) [Zhang 2015]; Y311A (specific activity is 3.3% compared to the wild-type enzyme) [Zhang 2015]; T80S/Y97N (the mutant enzyme shows 6.5times-higher activity, compared to that of the wild-type ST0452 protein, revealing that these two substituted residues function cooperatively to increase N-acetylglucosamine-1-phosphate uridyltransferase activity) [Honda 2018]; Y97N (the mutant enzyme exhibits over 4 times higher N-acetylglucosamine-1-phosphate uridyltransferase activity, compared with that of the wild-type ST0452 protein. The three-dimensional structure of the Y97N protein was not changed by this substitution but the interactions with the substrate were slightly modified, which might cause the activity to increase. The crystal structure of the Y97N protein shows that positions 146 (Glu) and 80 (Thr) form interactions with GlcNAc, and an engineering strategy is applied to these residues to increase activity) [Honda 2018]
Subunits in Sulfurisphaera tokodaii: trimer (the C-terminal domain of the ST0452 protein, with its LbetaH structure, appears to be essential for the formation of its trimeric form) [Zhang 2015]
pH optimum in Sulfurisphaera tokodaii: 7.5 (assay at) [Zhang 2010, Zhang 2015]
Temperature optimum in Sulfurisphaera tokodaii: 80 °C (assay at) [Zhang 2010, Zhang 2015]
Thermal stability in Sulfurisphaera tokodaii: 80 °C (mutant enzyme DC005 shows the same thermostability as wild-type ST0452 protein, whereas mutant enzyme DC011 denatures and becomes insoluble form by 5-min treatment at 80 °C. The C-terminal domain of the ST0452 protein, with its LbetaH structure, appears to be essential for the formation of its trimeric form and, in turn, the high stability of the entire ST0452 protein) [Zhang 2015]
Crystal structure in Sulfurisphaera tokodaii: sitting drop vapor diffusion method at 22°C, crystallization of the Y97N protein [Honda 2018]
Cloning in Sulfurisphaera tokodaii: expressed in Escherichia coli strain BL21-Codon Plus(DE3)-RIL [Zhang 2015]; expression of mutant enzymes in Escherichia coli [Honda 2018]
Names used in Sulfurisphaera tokodaii: Gal-1-P AcTase [Zhang 2015]; galactosamine-1-phosphate acetyltransferase [Zhang 2015, Dadashipour 2018]; ST0452 [Zhang 2015, Kawarabayasi 2013, Honda 2018, Dadashipour 2018]; GalN-1-P AcTase [Dadashipour 2018]

Protein in Sulfurisphaera tokodaii DSM 16993: STK_04520 (Q975F9) [Kawarabayasi 2013, Honda 2018, Dadashipour 2018]
Substrates and products in Sulfurisphaera tokodaii DSM 16993: acetyl-CoA + alpha-D-galactosamine 1-phosphate -> CoA + N-acetyl-alpha-D-galactosamine 1-phosphate [Kawarabayasi 2013, Dadashipour 2018]

Protein in Sulfurisphaera tokodaii 7: STK_04520 (Q975F9) [Zhang 2010, Zhang 2015]

Protein in Bacillus subtilis / Bacillus subtilis 168: studied in [Jiang 2020]

References:
[Zhang 2010] Zhang, Z.; Akutsu, J.; Kawarabayasi, Y. Identification of novel acetyltransferase activity on the thermostable protein ST0452 from Sulfolobus tokodaii strain 7 (2010), J. Bacteriol., 192, 3287-3293.
[Zhang 2015] Zhang, Z.; Shimizu, Y.; Kawarabayasi, Y. Characterization of the amino acid residues mediating the unique amino-sugar-1-phosphate acetyltransferase activity of the archaeal ST0452 protein (2015), Extremophiles, 19, 417-427.
[Kawarabayasi 2013] Kawarabayasi, Y. Improvement of thermostable enzyme with sugar metabolic activity by targeted mutagenesis (2013), Adv. Enzyme Biotechnol., , 1-8 .
[Honda 2018] Honda, Y.; Nakano, S.; Ito, S.; Dadashipour, M.; Zhang, Z.; Kawarabayasi, Y. Improvement of ST0452 N-acetylglucosamine-1-phosphate uridyltransferase activity by the cooperative effect of two single mutations identified through structure-based protein engineering (2018), Appl. Environ. Microbiol., 84, e002213-18 .
[Dadashipour 2018] Dadashipour, M.; Iwamoto, M.; Hossain, M.M.; Akutsu, J.I.; Zhang, Z.; Kawarabayasi, Y. Identification of a direct biosynthetic pathway for UDP-N-acetylgalactosamine from glucosamine-6-phosphate in thermophilic crenarchaeon Sulfolobus tokodaii (2018), J. Bacteriol., 200, e00048-18 .
[Jiang 2020] Jiang, Y.; Qin, M.; Guo, Z. Substrate recognition and catalytic mechanism of the phosphate acyltransferase PlsX from Bacillus subtilis (2020), ChemBioChem, 21, 1-11 .